Pathway figure: Copper-dependent mechanisms of oncogenic signaling
Paper: Copper metabolism as a unique vulnerability in cancer. Vinit C. Shanbhag, et al. Biochim Biophys Acta Mol Cell Res. ;1868(2):118893-118893. PMC7779655, F4
Automatic matches of the figure's words to Homo sapiens gene names (unchecked): MTOR, ULK1, ULK2
Automatic matches of the figure's words to Mus musculus gene names (unchecked): Mtor, Ulk1, Ulk2, ras

Caption: Copper uptake via CTR1 allosterically activates MEK1 to potentiate oncogenic signaling via the MAP kinase pathway. Copper is also an allosteric activator of the ULK1/2 kinases, which, under amino acid starvation conditions, stimulate formation of the autophagosome for the degradative recycling of biomolecules.
